Reaction: (9Z)-octadecenoyl-CoA + 1-Acyl-sn-glycerol 3-phosphate = CoA + 1,2-di-(9Z-octadecenoyl)-sn-glycero-3-phosphate
Not balanced or not checked.
Compounds:
- (9Z)-octadecenoyl-CoA (MNXM1364155; chebi:57387), C39H64N7O17P3S, charge -4, SMILES CCCCCCCC/C=C\CCCCCCCC(=O)SCCNC(=O)CCNC(=O)[C@H](O)C(C)(C)COP(=O)([O-])OP(=O)([O-])OC[C@H]1O[C@@H](N2C=NC3=C2N=CN=C3N)[C@H](O)[C@@H]1OP(=O)([O-])[O-]
- 1-Acyl-sn-glycerol 3-phosphate (MNXM728511; seedM:cpd00517), C4H6O7P*, charge -2, SMILES [*]C(=O)OC[C@@H](O)COP(=O)([O-])[O-]
- CoA (MNXM727276; chebi:57287), C21H32N7O16P3S, charge -4, SMILES CC(C)(COP(=O)([O-])OP(=O)([O-])OC[C@H]1O[C@@H](N2C=NC3=C2N=CN=C3N)[C@H](O)[C@@H]1OP(=O)([O-])[O-])[C@@H](O)C(=O)NCCC(=O)NCCS
- 1,2-di-(9Z-octadecenoyl)-sn-glycero-3-phosphate (MNXM737147; chebi:74546), C39H71O8P, charge -2, SMILES CCCCCCCC/C=C\CCCCCCCC(=O)OC[C@H](COP(=O)([O-])[O-])OC(=O)CCCCCCC/C=C\CCCCCCCC

The same reaction in each source database:
- ModelSEED: 1-Acyl-sn-glycerol 3-phosphate + cis-octadec-9-enoyl-coa = CoA + 1,2-(9Z-octadecenoyl)-sn-glycero-3-phosphate

Names: 1-acylglycerol-3-phosphate O-acyltransferase
EC numbers: 2.3.1.51 (1-acylglycerol-3-phosphate O-acyltransferase)
Source identifiers: ModelSEED rxn40622
MetaNetX MNXR183578
